Organism: Variovorax paradoxus (strain S110)

Sub-pathway: lipid IV(A) from (3R)-3-hydroxytetradecanoyl-[acyl-carrier-protein] and UDP-N-acetyl-alpha-D-glucosamine
Step 1 of 6: Acyl-[acyl-carrier-protein]--UDP-N-acetylglucosamine O-acyltransferase, gene lpxA (Vapar_2611), UniProt C5CKT2, EC 2.3.1.129
  a (3R)-hydroxyacyl-[ACP] + UDP-N-acetyl-alpha-D-glucosamine = a UDP-3-O-[(3R)-3-hydroxyacyl]-N-acetyl-alpha-D-glucosamine + holo-[ACP] [RHEA:67812]
  Location: Cytoplasm
  Function: Involved in the biosynthesis of lipid A, a phosphorylated glycolipid that anchors the lipopolysaccharide to the outer membrane of the cell.
  Evidence for the pathway: by sequence model
Step 2 of 6: UDP-3-O-acyl-N-acetylglucosamine deacetylase, gene lpxC (Vapar_0925), UniProt C5CNG0, EC 3.5.1.108
  a UDP-3-O-[(3R)-3-hydroxyacyl]-N-acetyl-alpha-D-glucosamine + H2O = a UDP-3-O-[(3R)-3-hydroxyacyl]-alpha-D-glucosamine + acetate [RHEA:67816]
  Cofactors: Zn(2+)
  Function: Catalyzes the hydrolysis of UDP-3-O-myristoyl-N-acetylglucosamine to form UDP-3-O-myristoylglucosamine and acetate, the committed step in lipid A biosynthesis.
  Evidence for the pathway: by sequence model

Pathway: lipid IV(A) biosynthesis (glycolipid biosynthesis) in Variovorax paradoxus (strain S110).
